Yrdc (MGI:MGI:2387201)
Organism: Mus musculus
Type: Gene Ontology causal activity model

Annotated activities:
- Yrdc acts causally upstream of or within negative regulation of transport [sequence orthology: PMID 16024787]
- Yrdc has protein binding; input Rsc1a1 [physical interaction: PMID 16024787]
Other statements:
- Yrdc (located in membrane) [direct assay: PMID 2675563]